Pathway: protein lipoylation via endogenous pathway
Organism: Zygosaccharomyces rouxii (Yeast) (Saccharomyces rouxii)

Class: Protein modification

Sub-pathway: protein N(6)-(lipoyl)lysine from octanoyl-[acyl-carrier-protein]
Step 2 of 2: Lipoyl synthase, mitochondrial, gene ZYRO0F10758g, UniProt C5DY71, EC 2.8.1.8
  [[Fe-S] cluster scaffold protein carrying a second [4Fe-4S](2+) cluster] + N(6)-octanoyl-L-lysyl-[protein] + 2 oxidized [2Fe-2S]-[ferredoxin] + 2 S-adenosyl-L-methionine + 4 H(+) = [[Fe-S] cluster scaffold protein] + N(6)-[(R)-dihydrolipoyl]-L-lysyl-[protein] + 4 Fe(3+) + 2 hydrogen sulfide + 2 5'-deoxyadenosine + 2 L-methionine + 2 reduced [2Fe-2S]-[ferredoxin] [RHEA:16585]
  Cofactors: [4Fe-4S] cluster
  Location: Mitochondrion
  Function: Catalyzes the radical-mediated insertion of two sulfur atoms into the C-6 and C-8 positions of the octanoyl moiety bound to the lipoyl domains of lipoate-dependent enzymes, thereby converting the octanoylated domains into lipoylated derivatives.
  Evidence for the pathway: by sequence model
